Regulated entity: PCDHGA4
Type: protein
Organism: Homo sapiens
Identifier: Q9Y5G9
Protein name: Protocadherin gamma-A4

Curated causal relations that act on it:
1. PCDHA10 (Protocadherin alpha-10) up-regulates the activity of PCDHGA4 by binding.
  Evidence (PMID 16697637; Homo sapiens, central nervous system): The clustered protocadherins comprise the largest subfamily of the cadherin superfamily and are predominantly expressed in the nervous system. Pcdh-alpha proteins interact with beta1-integrin to promote cell adhesion. They also form oligomers with Pcdh-gamma proteins at the same membrane sites.
2. PCDHA2 (Protocadherin alpha-2) up-regulates the activity of PCDHGA4 by binding.
  Evidence (PMID 16697637; Homo sapiens, central nervous system): The clustered protocadherins comprise the largest subfamily of the cadherin superfamily and are predominantly expressed in the nervous system. Pcdh-alpha proteins interact with beta1-integrin to promote cell adhesion. They also form oligomers with Pcdh-gamma proteins at the same membrane sites.